Relations of Homo sapiens SMARCAL1 in PhosphoSitePlus, through Pathway Commons

SMARCAL1 has its phosphorylation controlled by ATR [PMID 23873943, 24150942].